Organism: Homo sapiens
Location: Cytoplasm
General function: Involved in binding
Specific function: Functions in nuclear protein import as an adapter protein for nuclear receptor KPNB1. Binds specifically and directly to substrates containing either a simple or bipartite NLS motif. Docking of the importin/substrate complex to the nuclear pore complex (NPC) is mediated by KPNB1 through binding to nucleoporin FxFG repeats and the complex is subsequently translocated through the pore by an energy requiring, Ran- dependent mechanism. At the nucleoplasmic side of the NPC, Ran binds to importin-beta and the three components separate and importin-alpha and -beta are re-exported from the nucleus to the cytoplasm where GTP hydrolysis releases Ran from importin. The directionality of nuclear import is thought to be conferred by an asymmetric distribution of the GTP- and GDP-bound forms of Ran between the cytoplasm and nucleus. Mediates nuclear import of STAT1 homodimers and STAT1/STAT2 heterodimers by recognizing non- classical NLSs of STAT1 and STAT2 through ARM repeats 8-9. Recognizes influenza A virus nucleoprotein through ARM repeat 7-9 In vitro, mediates the nuclear import of human cytomegalovirus UL84 by recognizing a non-classical NLS
Domains: Arm (PF00514), IBB (PF01749)

Associated metabolites
Guanosine triphosphate

Gene Ontology
Component: cell part; nuclear pore; nuclear part; intracellular organelle part; organelle part; nucleus; intracellular membrane-bounded organelle; membrane-bounded organelle; organelle; cytoplasm; intracellular part
Function: transporter activity; substrate-specific transporter activity; protein transporter activity; binding
Process: establishment of localization; transport; protein transport; intracellular protein transport; protein targeting; protein import into nucleus

References
PMID 14574404, PMID 14702039, PMID 15489334, PMID 19413330, PMID 16959974, PMID 12610148, PMID 9395085, PMID 12740372

Protein: Importin subunit alpha-6 (gene KPNA5, UniProt O15131, HMDBP08460, locus 6q22.1); also called Karyopherin subunit alpha-5